Reaction: O2 + Oleoyl-CoA <-> H2O2 + 2-trans-9-trans-Octadecendienoyl-CoA (SABIO-RK)
MetaNetX Reaction: MNXR132782

Candida tropicalis: acyl-CoA oxidase (EC 1.3.3.6), POX4 (P06598), POX5 (P08790), POX2 (P11356). Source: Acyl-CoA oxidase from Candida tropicalis (PMID 518611).
  O2 + Oleoyl-CoA => 2-trans-9-trans-Octadecendienoyl-CoA + H2O2; cofactor FAD; rate law Michaelis-Menten; pH 7.4, 30 °C; Vmax 0.0006167 mol s^-1 g^-1, concentration(FAD) 1e-05 M, concentration(unknown compound) 0.00125 to 0.0125 mg/ml, Km(Oleoyl-CoA) 4.6e-05 M
Rattus norvegicus: acyl-CoA oxidase (EC 1.3.3.6), Acox3 (Q63448). Source: Purification and Properties of Acyl-CoA Oxidase from Rat Liver (PMID 7400120).
  Oleoyl-CoA + O2 => 2-trans-9-trans-Octadecendienoyl-CoA + H2O2; tissue liver; 30 °C; Vmax 3.783e-05 katal g^-1, concentration(Oleoyl-CoA) 0 to 5e-05 M, Km(Oleoyl-CoA) 1.1e-05 M